Pathway figure: Lessons to Learn for Adequate Targeted Therapy Development in Metastatic Colorectal Cancer Patients
Paper: Lessons to Learn for Adequate Targeted Therapy Development in Metastatic Colorectal Cancer Patients. Helena Oliveres, et al. Int J Mol Sci. 2021 May;22(9):5019. PMC8126031, F3
Text mining of the figure suggests these Homo sapiens genes: ZEB2, ZEB1, IRS1, MTOR, IGF1R, TAM, NANOG, STAT3
Text mining of the figure suggests these Mus musculus genes: Zeb2, Zeb1, Irs1, Mtor, ras, Caf, Nanog, Stat3, Tme

Caption: Schematic diagram of the IGF1R pathway. IGF1R phosphorylates the scaffold proteins IRS1 and can bind both PI3K (via the p85 subunit of PI3K) and the GRB2-SOS complex. PI3K activates downstream signaling (AKT, MTOR), whereas GRB-SOS stimulates RAS to activate the MAPK pathway (RAF/MEK/ERK). Both pathways can stimulate transcription factors such as c-Myc, c-Fos, and c-Jun to promote cell survival, proliferation, invasion, and metastasis. IGF1R crosstalks with integrins and RACK1 and FAK proteins and promotes cell migration. In addition, IGF1R SUMOylation and EMT can also contribute to proliferation and apoptotic resistance. Interaction with other RTKs such as HER2, MET, and EGFR constitutes an alternative IGF1R pathway. Finally, IGF1R signaling can also promote an immunosuppressive tumor microenvironment.
